One subsystem of Parageobacillus thermoglucosidasius NCIMB 11955 genome-scale model (BioModels BIOMD0000001084), a genome-scale metabolic model of Parageobacillus thermoglucosidasius: 18 reactions and 15 genes.

- (S)-Malate + NAD+ → CO2 + Pyruvate + NADH in the cytosol. (S)-malate:NAD+ oxidoreductase (decarboxylating) (EC 1.1.1.38, 1.1.1.39), encoded by RTMO01831 or RTMO01473.
- (S)-Malate + NAD+ ⇌ Oxaloacetate + NADH + H+ in the cytosol. (S)-malate:NAD+ oxidoreductase (EC 1.1.1.37, 1.1.1.299), encoded by RTMO02227.
- ATP + Oxaloacetate + H+ → CO2 + Phosphoenolpyruvate + ADP in the cytosol. ATP:oxaloacetate carboxy-lyase (transphosphorylating (EC 4.1.1.49), encoded by RTMO05053.
- 2-Oxoglutarate + L-Aspartate ⇌ L-Glutamate + Oxaloacetate in the cytosol. L-Aspartate:2-oxoglutarate aminotransferase (EC 2.6.1.1), encoded by RTMO03310 or RTMO04309.
- D-Fructose ⇌ Glyceraldehyde 3-phosphate + Glyceronephosphate in the cytosol. D-fructose-1,6-bisphosphate D-glyceraldehyde-3-phosphate-lyase (glycerone-phosphate-forming) (EC 4.1.2.13), encoded by RTMO03967.
- Glyceronephosphate ⇌ Glyceraldehyde 3-phosphate in the cytosol. D-glyceraldehyde-3-phosphate aldose-ketose-isomerase (EC 5.3.1.1), encoded by RTMO02321.
- Glyceraldehyde 3-phosphate + Sedoheptulose ⇌ D-Ribose 5-phosphate + D-Xylulose 5-phosphate in the cytosol. sedoheptulose-7-phosphate:D-glyceraldehyde-3-phosphate glycolaldehyde transferase (EC 2.2.1.1), encoded by RTMO04464.
- D-Ribose 5-phosphate ⇌ D-Ribulose 5-phosphate in the cytosol. D-ribose-5-phosphate aldose-ketose-isomerase (EC 5.3.1.6), encoded by RTMO00186.
- D-Ribulose 5-phosphate ⇌ D-Xylulose 5-phosphate in the cytosol. D-Ribulose-5-phosphate 3-epimerase (EC 5.1.3.1), encoded by RTMO04040.
- Glyceraldehyde 3-phosphate + D-Fructose 6-phosphate ⇌ D-Xylulose 5-phosphate + D-Erythrose in the cytosol. beta-D-Fructose 6-phosphate:D-glyceraldehyde-3-phosphate glycolaldehyde transferase (EC 2.2.1.1), encoded by RTMO04464.
- D-Xylulose 5-phosphate + Thiamine diphosphate + H+ → alpha,beta-Dihydroxyethyl-TPP + Glyceraldehyde 3-phosphate in the cytosol. alpha,beta-dihydroxyethyl-TPP:D-glyceraldehyde-3-phosphate glycolaldehydetransferase (EC 2.2.1.1, 2.2.1.3), encoded by RTMO04464.
- Glyceraldehyde 3-phosphate + NAD+ + Orthophosphate → 3-Phospho-D-glyceroyl + NADH in the cytosol. glyceraldehyde-3-phosphate dehydrogenase (EC 1.2.1.12), encoded by RTMO06185.
- 3-Phospho-D-glyceroyl + NADPH → Glyceraldehyde 3-phosphate + NADP+ + Orthophosphate in the cytosol. D-glyceraldehyde-3-phosphate:NADP+ oxidoreductase (phosphorylating) (EC 1.2.1.13, 1.2.1.59), encoded by RTMO05021.
- 3-Phospho-D-glycerate + ATP + H+ ⇌ 3-Phospho-D-glyceroyl + ADP in the cytosol. ATP:3-phospho-D-glycerate 1-phosphotransferase (EC 2.7.2.3), encoded by RTMO02322.
- H2O + D-Sedoheptulose → Sedoheptulose + H+ + Orthophosphate in the cytosol. Sedoheptulose 1,7-bisphosphate 1-phosphohydrolase (EC 3.1.3.37), encoded by RTMO03964.
- Sedoheptulose + Thiamine diphosphate + H+ → alpha,beta-Dihydroxyethyl-TPP + D-Ribose 5-phosphate in the cytosol. D-sedoheptulose-7-phosphate:thiamin diphosphate glycolaldehydetransferase (EC 2.2.1.1), encoded by RTMO04464.
- D-Fructose 1-phosphate → D-Glyceraldehyde + Glyceronephosphate in the cytosol. D-fructose 1-phosphate D-glyceraldehyde-3-phosphate-lyase (EC 4.1.2.13), encoded by RTMO03967.
- H2O + D-Fructose → H+ + D-Fructose 6-phosphate + Orthophosphate in the cytosol. beta-D-Fructose 1,6-bisphosphate 1-phosphohydrolase (EC 3.1.3.11), encoded by RTMO03964.

Genes: RTMO01831, RTMO01473, RTMO05053, RTMO02227, RTMO03310, RTMO04309, RTMO02321, RTMO00186, RTMO05021, RTMO03967, RTMO02322, RTMO04040, RTMO04464, RTMO03964, RTMO06185

Subsystem: 00710 - Carbon fixation in photosynthetic organisms